AFAP1L2 (actin filament associated protein 1 like 2)
Homo sapiens, PhosphoSitePlus regulatory sites

Protein type: Activator; Cell cycle regulation
UniProt: Q8N4X5

Modified sites with a known effect (1):
- Y54 phosphorylation: SSSSDEEyIYMNKVT | function: molecular association, regulation | protein binding: PIK3R1 (induced) | PMID 19060924
